Pathway figure: KEGG pathway diagram for EGFR tyrosine kinase inhibitor resistance pathway
Paper: Multi-target mechanism of Solanum xanthocarpum for treatment of psoriasis based on network pharmacology and molecular docking. Nilanchala Sahu, et al. Saudi Pharm J. 2023 Sep 16;31(11):101788. PMC10551897, F12
Text mining of the figure suggests these Homo sapiens genes: EGFR, PTEN, SHE, BRAF, APPAT
